SOX5 (Homo sapiens): relations recorded in Comparative Toxicogenomics Database
Pathway Commons computed the links between genes from records about chemicals. Many just mean that two genes share a chemical or a treatment in the cited papers.

SOX5 has its expression controlled by NOG [PMID 27188386].
SOX5 has its state changed by AQP7 [PMID 11972053, 32406909]; AQP9 [PMID 11972053, 19341753, 32406909]; AS3MT [PMID 28537708, 32406909]; CTSL [PMID 23968587, 32406909]; GSTO1 [PMID 16930657, 32406909]; PNP [PMID 12928150, 19248796, 32406909]; SLCO1B1 [PMID 16479312, 32406909].
SOX5 is affected by 4,4'-sulfonyldiphenol [PMID 31601247]; 8-Br-cAMP [PMID 22079614]; Aflatoxin B2 alpha [PMID 30157460]; Delta(9)-tetrahydrocannabinol [PMID 29691375]; FR900359 [PMID 37730182]; O-methyleugenol [PMID 32234424]; acrylamide [PMID 32763439]; aflatoxin B1 [PMID 27153756, 30157460]; all-trans-retinoic acid [PMID 21934132, 23724009]; arsenite(3-) [PMID 23974009, 32406909]; benzo[a]pyrene [PMID 19770486, 22316170, 26238291, 27901495, 30157460, 32234424]; benzo[a]pyrene diol epoxide I [PMID 20382639]; benzo[e]pyrene [PMID 30157460]; bis(2-ethylhexyl) phthalate [PMID 19850644, 31163220]; bisphenol A [PMID 20170705, 27271280, 31601247]; caffeine [PMID 35688186]; copper(II) sulfate [PMID 19549813]; crocidolite asbestos [PMID 29523930]; cyclosporin A [PMID 25562108]; deguelin [PMID 19861542]; deoxynivalenol [PMID 23792671]; diethylstilbestrol [PMID 36621641]; dorsomorphin [PMID 27188386]; doxorubicin [PMID 29803840]; entinostat [PMID 26272509, 27188386].
SOX5 is affected by formaldehyde [PMID 27905399]; fulvestrant [PMID 31601247]; genistein [PMID 26865667, 32186404]; leflunomide [PMID 28988120]; methapyrilene [PMID 30157460]; methylmercury chloride [PMID 28001369]; p-chloromercuribenzoic acid [PMID 26272509, 27188386]; phenylmercury acetate [PMID 26272509, 27188386]; rotenone [PMID 29955902]; tris(2-butoxyethyl) phosphate [PMID 29024780]; valproic acid [PMID 23042728, 25979313, 28001369].
SOX5 is in a complex with G3BP1.